Target: EIF2B5
Organism: Homo sapiens
Identifier: Q13144
Protein name: Translation initiation factor eIF2B subunit epsilon

Regulation collected from pathway and interaction resources:
- GSK3B (Glycogen synthase kinase-3 beta) inhibits EIF2B5 [HINT, HPRD, HPRD-phos, NetworKIN, PhosphoPoint, PhosphoSite, SIGNOR, Sparser, Wang, iPTMnet, phosphoELM; PMID 10481074, 11311121, 11500362, 12133000, 15302935, 18088087, 18452278, 18669648, 18691976, 18707149, 19007248, 19413330, 19651622, 19664994, 20068231, 20166139, 9468292, 16097034, 17081983, 17570479, 18701453, 24023715, 31163577, 21798082]
- GSK3A (Glycogen synthase kinase-3 alpha) inhibits EIF2B5 [HINT, HPRD, HPRD-phos, PhosphoPoint, PhosphoSite, SIGNOR, iPTMnet, phosphoELM; PMID 11500362, 15302935, 9468292, 18088087, 18452278, 18669648, 18691976, 18707149, 19007248, 19413330, 19651622, 19664994, 20068231, 20166139, 12133000, 16097034, 17081983]
- EIF2B1 (Translation initiation factor eIF2B subunit alpha) activates EIF2B5 [HINT, SPIKE, Wang; PMID 10858531, 29599213, 29599245, 31048491, 31048492, 33220178, 33688831, 33961781, 34103529, 34876554, 34876589, 35416150, 37945896, 17353931]
- EIF2S1 (Eukaryotic translation initiation factor 2 subunit 1) inhibits EIF2B5 [HINT, KEGG-MEDICUS; PMID 31048491, 31048492, 34876589]
- CSNK2A1 (Casein kinase II subunit alpha) activates EIF2B5 [HPRD, HPRD-phos, PhosphoNetworks, PhosphoPoint, PhosphoSite, SIGNOR, Wang, iPTMnet, phosphoELM; PMID 11500362, 18669648]
- CSNK2A2 (Casein kinase II subunit alpha') activates EIF2B5 [HPRD, HPRD-phos, PhosphoPoint, PhosphoSite, SIGNOR, iPTMnet, phosphoELM; PMID 11500362, 18669648]
- CSNK1A1 (Casein kinase I isoform alpha) acts on EIF2B5 [HPRD, HPRD-phos, PhosphoPoint, PhosphoSite, SIGNOR, iPTMnet, phosphoELM; PMID 11500362]
- FRAT1 (Proto-oncogene FRAT1) activates EIF2B5 [SIGNOR; PMID 10481074]
- Signalling regulators without a cited paper, each activates EIF2B5: CLK2 [PhosphoNetworks, Wang]; PRKCA [Wang]
- Phosphorylation at Ser51 by CSNK1A1 [HPRD, KEA; PMID 11500362]
- Phosphorylation at Ser466 by CSNK1A1 [HPRD, KEA, PhosphoSite, SIGNOR, phosphoELM; PMID 11500362]
- Phosphorylation at Ser469 by CSNK1A1 [HPRD, KEA, PhosphoSite, SIGNOR, phosphoELM; PMID 11500362]
- Phosphorylation at Ser535 by GSK3B [HPRD, KEA, PhosphoSite, SIGNOR, Sparser, phosphoELM; PMID 12133000, 24023715, 31163577]; GSK3A [KEA; PMID 12133000]
- Phosphorylation at Ser540 by GSK3B [HPRD, KEA, PhosphoSite, SIGNOR, Sparser; PMID 11500362, 9468292, 18701453]; GSK3A [HPRD, KEA, PhosphoSite, SIGNOR; PMID 11500362, 9468292]
- Phosphorylation at Ser544 by GSK3B [HPRD, KEA, PhosphoSite, phosphoELM; PMID 11500362, 15302935, 18088087, 18452278, 18669648, 18691976, 18707149, 19007248, 19413330, 19651622, 19664994, 20068231, 20166139, 16097034, 17081983, 17570479]; GSK3A [HPRD, KEA, PhosphoSite, phosphoELM; PMID 11500362, 15302935, 18088087, 18452278, 18669648, 18691976, 18707149, 19007248, 19413330, 19651622, 19664994, 20068231, 20166139, 16097034, 17081983]
- Phosphorylation at Ser717 by CSNK2A1 [HPRD, KEA, PhosphoNetworks, PhosphoSite, SIGNOR, phosphoELM; PMID 11500362, 18669648]; CSNK2A2 [HPRD, KEA, PhosphoSite, SIGNOR, phosphoELM; PMID 11500362, 18669648]
- Phosphorylation at Ser718 by CSNK2A1 [HPRD, KEA, PhosphoNetworks, PhosphoSite, SIGNOR, phosphoELM; PMID 11500362, 18669648]; CSNK2A2 [HPRD, KEA, PhosphoSite, SIGNOR, phosphoELM; PMID 11500362, 18669648]
- Binding partners, no direction known: STX11 [HINT, HuRI, IntAct; PMID 33961781, 32296183]

Intercellular roles and location: intracellular